Rab8b: innate immunity interactions
Curated in InnateDB. Organism: Mus musculus.

Rab8b interacts with Tbk1 (physical association). proximity ligation assay, macrophage, bone marrow, PMID 22921120
TBK1 interacts with Rab8b (physical association). anti tag coimmunoprecipitation, epithelial cell, embryonic kidney cell line, PMID 22921120